Organism: Homo sapiens
Source: UniProt_location, functional category of intercellular communication

Members (24):
1. CCN3, GJA1, GJA10, GJA3, GJA4, GJA5, GJA8, GJA9, GJB1, GJB2, GJB3, GJB4, GJB5, GJB6, GJB7, GJC1, GJC2, GJC3, GJD2, GJD3, GJD4, PANX3, SPECC1L, TJP1

Category: gap junction